SynGO synapse annotation of Npy1r
Organism: Rattus norvegicus
Type: Gene Ontology causal activity model
Rationale: Fig. 1. NPY inhibits 4AP- and KCl-evoked glutamate release from rat cerebrocortical synaptosomes Fig. 2. NPY-mediated inhibition of 4AP-evoked glutamate release is mimicked by the selective NPY Y1 receptor agonist and is blocked by the selective NPY Y1 receptor antagonist. Fig. 4. Release inhibition by NPY is due to a reduction in the depolarization-evoked rise in [Ca2+]C. Fig. 5. NPY does not alter the synaptosomal membrane potential.. Experimental description: - "Synaptosomes were purified as described previously (Sihra, 1997). Briefly, the cerebral cortex from 2-month-old male Sprague-Dawley rats"

Annotated activities:
1. activity of Npy1r [PMID 16026936]
   part of: regulation of presynaptic cytosolic calcium ion concentration (occurs in cerebral cortex) [PMID 16026936]

Gene products: Npy1r